Organism: Mus musculus

Ligands in cell-cell communication lists:
Slc32a1+Gad1: listed by CellChatDB v2; GABA-A signalling; non-protein signaling; PMID 34417930, 23038269
Slc32a1+Gad2: listed by CellChatDB v2; GABA-A signalling; non-protein signaling; PMID 34417930, 23038269
Slc6a1+Gad1: listed by CellChatDB v2; GABA-A signalling; non-protein signaling; PMID 34417930, 23038269
Slc6a1+Gad2: listed by CellChatDB v2; GABA-A signalling; non-protein signaling; PMID 34417930, 23038269
Slc6a11+Gad1: listed by CellChatDB v2; GABA-A signalling; non-protein signaling; PMID 34417930, 23038269
Slc6a11+Gad2: listed by CellChatDB v2; GABA-A signalling; non-protein signaling; PMID 34417930, 23038269
Slc6a12+Gad1: listed by CellChatDB v2; GABA-A signalling; non-protein signaling; PMID 34417930, 23038269
Slc6a12+Gad2: listed by CellChatDB v2; GABA-A signalling; non-protein signaling; PMID 34417930, 23038269
Slc6a13+Gad1: listed by CellChatDB v2; GABA-A signalling; non-protein signaling; PMID 34417930, 23038269
Slc6a13+Gad2: listed by CellChatDB v2; GABA-A signalling; non-protein signaling; PMID 34417930, 23038269
Slc6a6+Gad1: listed by CellChatDB v2; GABA-A signalling; non-protein signaling; PMID 34417930, 23038269
Slc6a6+Gad2: listed by CellChatDB v2; GABA-A signalling; non-protein signaling; PMID 34417930, 23038269
Slc6a8+Gad1: listed by CellChatDB v2; GABA-A signalling; non-protein signaling; PMID 34417930, 23038269
Slc6a8+Gad2: listed by CellChatDB v2; GABA-A signalling; non-protein signaling; PMID 34417930, 23038269

Receptor: Gabra4+Gabrb2+Gabrd